Cefdinir
KEGG compound C08110

## Properties
  Formula: C14H13N5O5S2
  Exact mass: 395.0358
  Mol weight: 395.42

## Comment
  Same as: D00917

## Cross-references
  CAS: 91832-40-5
  PubChem: 10310
  ChEBI: 3485
  NIKKAJI: J227.563E
